One subsystem of iJO1366, a genome-scale metabolic model of Escherichia coli str. K-12 substr. MG1655: 41 reactions and 15 genes.

1. Acetyl-CoA acyltransferase (hexadecanoyl-CoA), (r)
   3-Oxooctadecanoyl-CoA + CoA <-> Acetyl-CoA + Palmitoyl-CoA (n-C16:0CoA)  (cytosol)
   Genes: fadI or fadA

2. Acetyl-CoA C-acetyltransferase, EC 2.3.1.9
   2 Acetyl-CoA <-> Acetoacetyl-CoA + CoA  (cytosol)
   Genes: atoB or fadI or fadA

3. 3-hydroxyacyl-CoA dehydrogenase (acetoacetyl-CoA), EC 1.1.1.35
   Acetoacetyl-CoA + H+ + NADH <-> (S)-3-Hydroxybutanoyl-CoA + NAD+  (cytosol)
   Genes: fadB or fadJ

4. 3-hydroxyacyl-CoA dehydratase (3-hydroxybutanoyl-CoA), EC 4.2.1.150, 4.2.1.17, 4.2.1.55
   (S)-3-Hydroxybutanoyl-CoA <-> Crotonoyl-CoA + H2O  (cytosol)
   Genes: fadB or fadJ

5. Acyl-CoA dehydrogenase (butanoyl-CoA), EC 1.3.99.3, 1.3.8.1, 1.3.99.-, 1.3.3.6, 1.3.8.7
   Butanoyl-CoA + FAD <-> Crotonoyl-CoA + FADH2  (cytosol)
   Genes: fadE

6. Acetyl-CoA C-acyltransferase (butanoyl-CoA) (r), EC 2.3.1.9, 2.3.1.16
   Acetyl-CoA + Butanoyl-CoA <-> 3-Oxohexanoyl-CoA + CoA  (cytosol)
   Genes: fadI or fadA

7. 3-hydroxyacyl-CoA dehydrogenase (3-oxohexanoyl-CoA), EC 1.1.1.35, 1.1.1.211
   3-Oxohexanoyl-CoA + H+ + NADH <-> (S)-3-Hydroxyhexanoyl-CoA + NAD+  (cytosol)
   Genes: fadB or fadJ

8. 3-hydroxyacyl-CoA dehydratase (3-hydroxyhexanoyl-CoA), EC 4.2.1.17, 4.2.1.74
   (S)-3-Hydroxyhexanoyl-CoA <-> H2O + Trans-Hex-2-enoyl-CoA  (cytosol)
   Genes: fadB or fadJ

9. Acyl-CoA dehydrogenase (hexanoyl-CoA), EC 1.3.99.3
   FAD + Hexanoyl-CoA (n-C6:0CoA) <-> FADH2 + Trans-Hex-2-enoyl-CoA  (cytosol)
   Genes: fadE

10. Acetyl-CoA C-acyltransferase (hexanoyl-CoA) (r), EC 2.3.1.9
   Acetyl-CoA + Hexanoyl-CoA (n-C6:0CoA) <-> 3-Oxooctanoyl-CoA + CoA  (cytosol)
   Genes: fadI or fadA

11. 3-hydroxyacyl-CoA dehydrogenase (3-oxooctanoyl-CoA), EC 1.1.1.35, 1.1.1.211
   3-Oxooctanoyl-CoA + H+ + NADH <-> (S)-3-Hydroxyoctanoyl-CoA + NAD+  (cytosol)
   Genes: fadB or fadJ

12. 3-hydroxyacyl-CoA dehydratase (3-hydroxyoctanoyl-CoA), EC 4.2.1.17, 4.2.1.74
   (S)-3-Hydroxyoctanoyl-CoA <-> H2O + Trans-Oct-2-enoyl-CoA  (cytosol)
   Genes: fadB or fadJ

13. Acyl-CoA dehydrogenase (octanoyl-CoA), EC 1.3.99.3, 1.3.99.-, 1.3.3.6, 1.3.8.8, 1.3.8.7
   FAD + Octanoyl-CoA (n-C8:0CoA) <-> FADH2 + Trans-Oct-2-enoyl-CoA  (cytosol)
   Genes: fadE

14. Acetyl-CoA C-acyltransferase (octanoyl-CoA) (r), EC 2.3.1.9, 2.3.1.16
   Acetyl-CoA + Octanoyl-CoA (n-C8:0CoA) <-> 3-Oxodecanoyl-CoA + CoA  (cytosol)
   Genes: fadI or fadA

15. 3-hydroxyacyl-CoA dehydrogenase (3-oxodecanoyl-CoA), EC 1.1.1.35, 1.1.1.211
   3-Oxodecanoyl-CoA + H+ + NADH <-> (S)-3-Hydroxydecanoyl-CoA + NAD+  (cytosol)
   Genes: fadB or fadJ

16. 3-hydroxyacyl-CoA dehydratase (3-hydroxydecanoyl-CoA), EC 4.2.1.17, 4.2.1.74
   (S)-3-Hydroxydecanoyl-CoA <-> Trans-Dec-2-enoyl-CoA + H2O  (cytosol)
   Genes: fadB or fadJ

17. Acyl-CoA dehydrogenase (decanoyl-CoA), EC 1.3.99.3
   Decanoyl-CoA (n-C10:0CoA) + FAD <-> Trans-Dec-2-enoyl-CoA + FADH2  (cytosol)
   Genes: fadE

18. Acetyl-CoA C-acyltransferase (decanoyl-CoA) (r), EC 2.3.1.9
   Acetyl-CoA + Decanoyl-CoA (n-C10:0CoA) <-> 3-Oxododecanoyl-CoA + CoA  (cytosol)
   Genes: fadI or fadA

19. 3-hydroxyacyl-CoA dehydrogenase (3-oxododecanoyl-CoA), EC 1.1.1.35, 1.1.1.211
   3-Oxododecanoyl-CoA + H+ + NADH <-> (S)-3-Hydroxydodecanoyl-CoA + NAD+  (cytosol)
   Genes: fadB or fadJ

20. 3-hydroxyacyl-CoA dehydratase (3-hydroxydodecanoyl-CoA), EC 4.2.1.17, 4.2.1.74
   (S)-3-Hydroxydodecanoyl-CoA <-> Trans-Dodec-2-enoyl-CoA + H2O  (cytosol)
   Genes: fadB or fadJ

21. Acyl-CoA dehydrogenase (dodecanoyl-CoA), EC 1.3.99.3, 1.3.99.-, 1.3.3.6, 1.3.8.8, 1.3.8.7
   Dodecanoyl-CoA (n-C12:0CoA) + FAD <-> Trans-Dodec-2-enoyl-CoA + FADH2  (cytosol)
   Genes: fadE

22. Acetyl-CoA C-acyltransferase (dodecanoyl-CoA) (r), EC 2.3.1.9, 2.3.1.16
   Acetyl-CoA + Dodecanoyl-CoA (n-C12:0CoA) <-> 3-Oxotetradecanoyl-CoA + CoA  (cytosol)
   Genes: fadI or fadA

23. 3-hydroxyacyl-CoA dehydrogenase (3-oxotetradecanoyl-CoA), EC 1.1.1.35, 1.1.1.211
   3-Oxotetradecanoyl-CoA + H+ + NADH <-> (S)-3-Hydroxytetradecanoyl-CoA + NAD+  (cytosol)
   Genes: fadB or fadJ

24. 3-hydroxyacyl-CoA dehydratase (3-hydroxytetradecanoyl-CoA), EC 4.2.1.17, 4.2.1.74
   (S)-3-Hydroxytetradecanoyl-CoA <-> H2O + Trans-Tetradec-2-enoyl-CoA  (cytosol)
   Genes: fadB or fadJ

25. Acyl-CoA dehydrogenase (tetradecanoyl-CoA), EC 1.3.99.3, 1.3.8.9, 1.3.99.-, 1.3.3.6, 1.3.8.8, 1.3.8.7
   FAD + Tetradecanoyl-CoA (n-C14:0CoA) <-> FADH2 + Trans-Tetradec-2-enoyl-CoA  (cytosol)
   Genes: fadE

26. 3-cis-2-trans-enoyl-CoA isomerase, EC 5.3.3.8
   Tetradecenoyl-CoA (n-C14:1CoA) <-> Trans-Tetradec-2-enoyl-CoA  (cytosol)
   Genes: fadB

27. Acetyl-CoA C-acyltransferase (tetradecanoyl-CoA) (r), EC 2.3.1.9, 2.3.1.16, 2.3.1.155
   Acetyl-CoA + Tetradecanoyl-CoA (n-C14:0CoA) <-> 3-Oxohexadecanoyl-CoA + CoA  (cytosol)
   Genes: fadI or fadA

28. 3-hydroxyacyl-CoA dehydrogenase (3-oxohexadecanoyl-CoA), EC 1.1.1.35, 1.1.1.211
   3-Oxohexadecanoyl-CoA + H+ + NADH <-> (S)-3-Hydroxyhexadecanoyl-CoA + NAD+  (cytosol)
   Genes: fadB or fadJ

29. 3-hydroxyacyl-CoA dehydratase (3-hydroxyhexadecanoyl-CoA), EC 4.2.1.17, 4.2.1.74
   (S)-3-Hydroxyhexadecanoyl-CoA <-> H2O + Trans-Hexadec-2-enoyl-CoA  (cytosol)
   Genes: fadB or fadJ

30. Acyl-CoA dehydrogenase (hexadecanoyl-CoA), EC 1.3.99.3, 1.3.8.9, 1.3.99.-, 1.3.3.6, 1.3.8.8, 1.3.8.7
   FAD + Palmitoyl-CoA (n-C16:0CoA) <-> FADH2 + Trans-Hexadec-2-enoyl-CoA  (cytosol)
   Genes: fadE

31. 3-cis-2-trans-enoyl-CoA isomerase, EC 5.3.3.8
   Hexadecenoyl-CoA (n-C16:1CoA) <-> Trans-Hexadec-2-enoyl-CoA  (cytosol)
   Genes: fadB

32. Acetyl-CoA carboxylase, EC 6.4.1.2
   Acetyl-CoA + ATP + Bicarbonate -> ADP + H+ + Malonyl CoA + Phosphate  (cytosol)
   Genes: accA and accD and accB and accC

33. Malonyl-CoA-ACP transacylase, EC 2.3.1.85, 2.3.1.86, 2.3.1.0, 2.3.1.39, 2.3.1.-
   Acyl carrier protein + Malonyl CoA <-> CoA + Malonyl-[acyl-carrier protein]  (cytosol)
   Genes: acpP and fabD

34. Beta-ketoacyl-ACP synthase, EC 2.3.1.180, 2.3.1.85, 2.3.1.86, 2.3.1.179, 2.3.1.-, 2.3.1.41
   Acetyl-ACP + H+ + Malonyl-[acyl-carrier protein] -> Acyl carrier protein + Acetoacetyl-ACP + CO2  (cytosol)
   Genes: fabB or fabF

35. Acetyl-CoA ACP transacylase, EC 2.3.1.180, 2.3.1.85, 2.3.1.86, 2.3.1.179, 2.3.1.-, 2.3.1.38, 2.3.1.41
   Acyl carrier protein + Acetyl-CoA <-> Acetyl-ACP + CoA  (cytosol)
   Genes: acpP and fabH

36. Beta-ketoacyl-ACP synthase (2), EC 2.3.1.180
   Acetyl-CoA + H+ + Malonyl-[acyl-carrier protein] -> Acetoacetyl-ACP + CO2 + CoA  (cytosol)
   Genes: fabH

37. Malonyl-ACP decarboxylase, EC 4.1.1.87
   H+ + Malonyl-[acyl-carrier protein] -> Acetyl-ACP + CO2  (cytosol)
   Genes: fabB

38. Acyl-CoA dehydrogenase (octadecanoyl-CoA)
   FAD + Stearoyl-CoA (n-C18:0CoA) <-> FADH2 + Trans-Octadec-2-enoyl-CoA  (cytosol)
   Genes: fadE

39. 3-cis-2-trans-enoyl-CoA isomerase, EC 5.3.3.8
   Octadecenoyl-CoA (n-C18:1CoA) <-> Trans-Octadec-2-enoyl-CoA  (cytosol)
   Genes: fadB

40. 3-hydroxyacyl-CoA dehydratase (3-hydroxyoctadecanoyl-CoA), EC 4.2.1.134, 4.2.1.17
   (S)-3-Hydroxyoctadecanoyl-CoA <-> H2O + Trans-Octadec-2-enoyl-CoA  (cytosol)
   Genes: fadB or fadJ

41. 3-hydroxyacyl-CoA dehydrogenase (3-oxooctadecanoyl-CoA), peroxisomal, EC 1.1.1.35
   3-Oxooctadecanoyl-CoA + H+ + NADH <-> (S)-3-Hydroxyoctadecanoyl-CoA + NAD+  (cytosol)
   Genes: fadB or fadJ

Genes: atoB, fadI, fadA, accA, accD, accB, accC, fadE, acpP, fabH, fadB, fadJ, fabB, fabF, fabD

Subsystem: Membrane Lipid Metabolism